Reaction: 1,2-di-(9Z,12Z-octadecadienoyl)-sn-glycero-3-phosphocholine (MNXM6595) + 2 an oxidized b-type cytochrome (MNXM726594) + 2 H2O (WATER) = 2 a reduced b-type cytochrome (MNXM726611) + O2 (MNXM735438) + 1-(9Z,12Z-octadecadienoyl)-2-(9Z-octadecenoyl)-sn-glycero-3-phosphocholine (MNXM7977)
Not balanced or not checked.
Compounds:
- 1,2-di-(9Z,12Z-octadecadienoyl)-sn-glycero-3-phosphocholine (MNXM6595; chebi:42027), C44H80NO8P, charge 0, SMILES CCCCC/C=C\C/C=C\CCCCCCCC(=O)OC[C@H](COP(=O)([O-])OCC[N+](C)(C)C)OC(=O)CCCCCCC/C=C\C/C=C\CCCCC
- an oxidized b-type cytochrome (MNXM726594; metacycM:Cytochromes-B-Oxidized), C34H30FeN4O4*, charge -1, SMILES [*][Fe-]123N4C5=CC6=[N+]1C(=CC1=C(C=C)C(C)=C(C=C7C(C)=C(CCC(=O)[O-])C(=[N+]72)C=C4C(CCC(=O)[O-])=C5C)N13)C(C)=C6C=C
- H2O (WATER; mnx:WATER), H2O, charge 0, SMILES [H]O[H]
- a reduced b-type cytochrome (MNXM726611; metacycM:Cytochromes-B-Reduced), C34H30FeN4O4*, charge -2, SMILES [*][Fe-2]123N4C5=CC6=[N+]1C(=CC1=C(C=C)C(C)=C(C=C7C(C)=C(CCC(=O)[O-])C(=[N+]72)C=C4C(CCC(=O)[O-])=C5C)N13)C(C)=C6C=C
- O2 (MNXM735438; chebi:15379), O2, charge 0, SMILES O=O
- 1-(9Z,12Z-octadecadienoyl)-2-(9Z-octadecenoyl)-sn-glycero-3-phosphocholine (MNXM7977; chebi:89597), C44H82NO8P, charge 0, SMILES CCCCC/C=C\C/C=C\CCCCCCCC(=O)OC[C@H](COP(=O)([O-])OCC[N+](C)(C)C)OC(=O)CCCCCCC/C=C\CCCCCCCC

The same reaction in each source database:
- MetaCyc: 1-linoleoyl-2-oleoyl-phosphatidylcholine + dioxygen + 2 a ferrocytochrome b5 + 2 H+ => phosphatidylcholine (1-18:2-2-18:2) + 2 H2O + 2 a ferricytochrome b5

Names: acyl-lipid omega-6 desaturase (cytochrome b5)
EC numbers: 1.14.19.22 (acyl-lipid omega-6 desaturase (cytochrome b5))
Source identifiers: MetaCyc RXN-8328
MetaNetX MNXR122264
